# OXSM (3-oxoacyl-[acyl-carrier-protein] synthase, mitochondrial, Q9NWU1), Homo sapiens

Lipid metabolism enzyme curated in SwissLipids (SLP:000001258). Curated reactions: 6.

1. malonyl-[ACP] + H+ + butanoyl-[ACP] => holo-[ACP] + CO2 + 3-oxohexanoyl-[ACP] (RHEA:41821)
2. H+ + hexanoyl-[ACP] + malonyl-[ACP] => CO2 + 3-oxooctanoyl-[ACP] + holo-[ACP] (RHEA:41837)
3. H+ + malonyl-[ACP] + octanoyl-[ACP] => holo-[ACP] + CO2 + 3-oxodecanoyl-[ACP] (RHEA:41853)
4. decanoyl-[ACP] + malonyl-[ACP] + H+ => 3-oxododecanoyl-[ACP] + CO2 + holo-[ACP] (RHEA:41869)
5. H+ + malonyl-[ACP] + dodecanoyl-[ACP] => holo-[ACP] + 3-oxotetradecanoyl-[ACP] + CO2 (RHEA:41885)
6. tetradecanoyl-[ACP] + H+ + malonyl-[ACP] => 3-oxohexadecanoyl-[ACP] + holo-[ACP] + CO2 (RHEA:41901)